MNXR202413: reaction in the MetaNetX namespace

Reaction: 3',5'-cyclic GMP [side 1] + a dicarboxylate [side 2] = 3',5'-cyclic GMP [side 2] + a dicarboxylate [side 1]
Mass and charge balanced. Transport between compartments.
Compounds:
- 3',5'-cyclic GMP (MNXM731192; chebi:57746), C10H11N5O7P, charge -1, SMILES NC1=NC2=C(N=CN2[C@@H]2O[C@@H]3COP(=O)([O-])O[C@H]3[C@H]2O)C(=O)N1
- a dicarboxylate (MNXM735802; chebi:28965), C2O4*, charge -2, SMILES O=C([O-])[*]C(=O)[O-]

The same reaction in each source database:
- Rhea 76131: 3',5'-cyclic GMP(out) + a dicarboxylate(in) = 3',5'-cyclic GMP(in) + a dicarboxylate(out)
